Olfr312 (MGI:MGI:3030146)
GO-CAM causal activity model. Organism: Mus musculus.

Annotated activities:
- Or5af1 acts causally upstream of or within G protein-coupled receptor signaling pathway [sequence alignment: PMID 14611657]
- Or5af1 acts causally upstream of or within sensory perception of smell [sequence alignment: PMID 14611657]
- Or5af1 has olfactory receptor activity [sequence alignment: PMID 14611657]
Other statements:
- Or5af1 (located in membrane) [sequence alignment: PMID 14611657]